SBML model, repository LucaSforza/apricopt-sbml2sim: Association of TriC/CCT with target proteins during biosynthesis

Organism: Homo sapiens
Publication: PMID 19011634
Annotated as: Reactome R-HSA-390471

TRiC has broad recognition specificities, but in the cell it interacts with only a defined set of substrates (Yam et al. 2008). Many of its substrates that are targeted during biosynthesis are conserved between mammals and yeast (Yam et al. 2008).

Compartments: cytosol (size 1.408e-12) GO:0005829

Species
- CCT/TRiC:ADP [cytosol]: symbol species_390455; Reactome R-HSA-390455; UniProt Q92526 CCT6B; UniProt Q99832 CCT7; CHEBI:456216; UniProt P49368 CCT3; UniProt P48643 CCT5; UniProt P50991 CCT4; UniProt P17987 TCP1. Derived from a Reactome Complex. Here is Reactomes nested structure for this complex: (Q92526, Q99832, 8x456216, P49368, P48643, P50991, P17987, P78371, P40227, P50990). Reactome uses a nested structure for complexes, which cannot be fully represented in SBML Level 3 Version 1 core
- SPHK1 [cytosol]: symbol species_391267; UniProt Q9NYA1 SPHK1; Reactome R-HSA-391267; Reactome R-MMU-391267; Reactome R-RNO-391267; Reactome R-CFA-391267; Reactome R-BTA-391267; Reactome R-SSC-391267; Reactome R-GGA-391267. Derived from a Reactome EntityWithAccessionedSequence. This is a protein
- CCT/TRiC:ADP:Sphingosine kinase 1 [cytosol]: symbol species_391256; initial 0; Reactome R-HSA-391256; UniProt Q92526 CCT6B; UniProt Q99832 CCT7; CHEBI:456216; UniProt P49368 CCT3; UniProt Q9NYA1 SPHK1; UniProt P48643 CCT5; UniProt P50991 CCT4. Derived from a Reactome Complex. Here is Reactomes nested structure for this complex: (Q92526, Q99832, 8x456216, P49368, Q9NYA1, P48643, P50991, P17987, P78371, P40227, P50990). Reactome uses a nested structure for complexes, which cannot be fully represented in SBML Level 3 Version 1 core
- unfolded CCT/TRiC substrate candidates [cytosol]: symbol species_391287; Reactome R-HSA-391287; UniProt Q9BVG8 KIFC3; UniProt Q9NRD1 FBXO6; UniProt O96020 CCNE2; UniProt Q5XUX1 FBXW9; UniProt Q969U6 FBXW5; UniProt P04637 TP53; UniProt P57775 FBXW4. Derived from a Reactome CandidateSet. A list of entities, one or more of which might perform the given function
- CCT/TRiC:substrate complex [cytosol]: symbol species_390481; initial 0; Reactome R-HSA-390481; UniProt Q9BVG8 KIFC3; UniProt Q9NRD1 FBXO6; UniProt O96020 CCNE2; UniProt Q5XUX1 FBXW9; UniProt P78371 CCT2; UniProt Q969U6 FBXW5; UniProt P04637 TP53. Derived from a Reactome Complex. Here is Reactomes nested structure for this complex: (Q9BVG8, Q9NRD1, O96020, Q5XUX1, P78371, Q969U6, P04637, P57775, P61962, P40763, Q86WA8, 8x456216, P48643, Q969H0, P40227, Q9Y2T2, Q9BUR4, Q9Y6D5, O95302, O14556, Q5XX13, P17987, Q9UKT8, P04062, Q15477, P24864, Q92526, Q99832, O15379, Q9H0D6, P49368, O00567, Q9UKT7, Q9UKT5, P50991, Q9H1H9, P50990, P51784, Q9UKA1). Reactome uses a nested structure for complexes, which cannot be fully represented in SBML Level 3 Version 1 core
- Average of species_390455: symbol avg_species_390455; initial 0
- Average of species_391267: symbol avg_species_391267; initial 0
- Average of species_391287: symbol avg_species_391287; initial 0
- Average of species_390481: symbol avg_species_390481; initial 0
- Average of species_391256: symbol avg_species_391256; initial 0

Reactions
1. Association of CCT/TriC with sphingosine kinase 1: CCT/TRiC:ADP [cytosol] + SPHK1 [cytosol] => CCT/TRiC:ADP:Sphingosine kinase 1 [cytosol]
   rate = k_forcat_reaction_391266 * species_390455 * species_391267
   Reactome R-HSA-391266, PMID 18775504
   CCT/TRiC facilitates folding of newly translated SK1 into its mature active form (Zebol et al., 2008)
2. Association of CCT/TriC with other substrates during biosynthesis (unknown chaperone): CCT/TRiC:ADP [cytosol] + unfolded CCT/TRiC substrate candidates [cytosol] => CCT/TRiC:substrate complex [cytosol]
   rate = k_forcat_reaction_390470 * species_390455 * species_391287
   Reactome R-HSA-390470, PMID 19011634, PMID 12502735, PMID 21098288, PMID 21995946, PMID 23747015, PMID 24756126
   A combination of proteomic and bioinformatics analyses of TRiC substrates has revealed that they have complex topologies that are slow folding and aggregation prone (Yam et al., 2008). These substrates are also enriched in proteins that belong to oligomeric assemblies suggesting that TRiC plays a role in promoting complex assembly (Yam et al., 2008). Two possible mechanisms describing the role of TriC have been suggested (Yam et al., 2008). The processes of TRiC-mediated folding and assembly could be directly coupled, or TRiC could fold monomeric subunits and hold them in an assembly-competent state until they associate with the appropriate partner subunits. The complete list of TriC subsrates is not yet known. Many of its substrates that are targeted during biosynthesis are conserved betw
3. Degredate the output species of the pathway: species_390481: CCT/TRiC:substrate complex [cytosol] => (nothing)
   rate = scale_parameter * k_output_species_390481 * species_390481
4. Degredate the output species of the pathway: species_391256: CCT/TRiC:ADP:Sphingosine kinase 1 [cytosol] => (nothing)
   rate = scale_parameter * k_output_species_391256 * species_391256
5. Create input species of the pathway: species_391287: (nothing) => unfolded CCT/TRiC substrate candidates [cytosol]
   rate = scale_parameter * k_input_species_391287
6. Create input species of the pathway: species_391267: (nothing) => SPHK1 [cytosol]
   rate = scale_parameter * k_input_species_391267
7. Create input species of the pathway: species_390455: (nothing) => CCT/TRiC:ADP [cytosol]
   rate = scale_parameter * k_input_species_390455

Rules and equations
- d(get_time)/dt = 1
- d(avg_species_390455)/dt = (species_390455 - avg_species_390455) / (get_time + 1e-06)
- d(avg_species_391267)/dt = (species_391267 - avg_species_391267) / (get_time + 1e-06)
- d(avg_species_391287)/dt = (species_391287 - avg_species_391287) / (get_time + 1e-06)
- d(avg_species_390481)/dt = (species_390481 - avg_species_390481) / (get_time + 1e-06)
- d(avg_species_391256)/dt = (species_391256 - avg_species_391256) / (get_time + 1e-06)

Parameters
scale_parameter = 1; k_output_species_390481 = 1; k_output_species_391256 = 1; k_input_species_391287 = 1e-07; k_input_species_391267 = 1e-07; k_input_species_390455 = 1e-07; k_forcat_reaction_391266 = 1; k_forcat_reaction_390470 = 1; get_time (Auxiliary variable used in place of time due to naming restrictions) = 0